Recon 2: Androgen and estrogen synthesis and metabolism
Organism: Homo sapiens
57 reactions and 34 genes.

- O2 + H+ + NADPH + Estrone cytosol → H2O + NADP+ + 4-hydroxyestrone in the cytosol. RE1582 (EC 1.14.13.67), no gene assigned. PMID 1449532, 9380738.
- S-Adenosyl-L-methionine + 4-hydroxyestrone ⇌ H+ + S-Adenosyl-L-homocysteine + 4-methoxyestrone in the cytosol. RE1629 (EC 2.1.1.6), no gene assigned. PMID 11559542, 9380738.
- S-Adenosyl-L-methionine + 2-Hydroxyestradiol-17beta ⇌ H+ + S-Adenosyl-L-homocysteine + 2-hydroxy-3-methoxy-17beta-estradiol in the cytosol. RE1627 (EC 2.1.1.6), no gene assigned. PMID 11559542, 9380738.
- S-Adenosyl-L-methionine + 4-hydroxy-17beta-estradiol ⇌ H+ + S-Adenosyl-L-homocysteine + 4-methoxy-17beta-estradiol in the cytosol. RE1628 (EC 2.1.1.6), no gene assigned. PMID 11559542, 9380738.
- S-Adenosyl-L-methionine + 2-Hydroxyestrone ⇌ H+ + S-Adenosyl-L-homocysteine + 2-Methoxyestrone in the cytosol. RE1630 (EC 2.1.1.6), no gene assigned. PMID 11559542, 9380738.
- S-Adenosyl-L-methionine + 2-Hydroxyestrone ⇌ H+ + S-Adenosyl-L-homocysteine + 2-hydroxy-3-methoxyestrone in the cytosol. RE1631 (EC 2.1.1.6), no gene assigned. PMID 11559542, 9380738.
- S-Adenosyl-L-methionine + 2-Hydroxyestradiol-17beta ⇌ H+ + S-Adenosyl-L-homocysteine + 2-Methoxyestradiol-17beta in the cytosol. RE2386 (EC 2.1.1.6), no gene assigned. PMID 11559542.
- H+ + Estrone cytosol + NADPH + O2 → H2O + 4-hydroxyestrone + NADP+ in the lysosome. RE1582 (EC 1.14.13.67), no gene assigned. PMID 1449532, 9380738.
- O2 + H+ + NADPH + Estrone cytosol → H2O + NADP+ + 4-hydroxyestrone in the endoplasmic reticulum. RE1582 (EC 1.14.13.67), encoded by CYP3A4. PMID 1449532, 9380738.
- O2 + H+ + NADPH + Estrone cytosol → H2O + NADP+ + 2-Hydroxyestrone in the cytosol. RE1587 (EC 1.14.13.67), no gene assigned. PMID 1449532, 9380738.
- H+ + Estrone cytosol + NADPH + O2 → H2O + NADP+ + 2-Hydroxyestrone in the lysosome. RE1587 (EC 1.14.13.67), no gene assigned. PMID 1449532, 9380738.
- O2 + H+ + NADPH + Estrone cytosol → H2O + NADP+ + 2-Hydroxyestrone in the endoplasmic reticulum. RE1587 (EC 1.14.13.67), encoded by CYP3A4. PMID 1449532, 9380738.
- S-Adenosyl-L-methionine + 2-Hydroxyestrone ⇌ S-Adenosyl-L-homocysteine + H+ + 2-Methoxyestrone in the endoplasmic reticulum. RE1630 (EC 2.1.1.6), no gene assigned. PMID 11559542, 9380738.
- O2 + H+ + NADPH + Estradiol c → H2O + NADP+ + 4-hydroxy-17beta-estradiol in the cytosol. RE1632 (EC 1.14.13.67), no gene assigned. PMID 1449532, 9380738.
- O2 + H+ + NADPH + Estradiol c → H2O + NADP+ + 4-hydroxy-17beta-estradiol in the endoplasmic reticulum. RE1632 (EC 1.14.13.67), encoded by CYP3A4. PMID 1449532, 9380738.
- Reduced glutathione + 17beta-estradiol-2,3-quinone ⇌ 2-hydroxy-17beta-estradiol-4-S-glutathione in the mitochondrion. RE1635 (EC 2.5.1.18), encoded by (GSTZ1) or (MGST1) or (GSTK1). PMID 9705753.
- Reduced glutathione + 17beta-estradiol-2,3-quinone ⇌ 2-hydroxy-17beta-estradiol-4-S-glutathione in the endoplasmic reticulum. RE1635 (EC 2.5.1.18), encoded by (MGST3) or (MGST2) or (MGST1). PMID 9705753.
- 17beta-estradiol-2,3-quinone + Reduced glutathione ⇌ 2-hydroxy-17beta-estradiol-4-S-glutathione in the peroxisome. RE1635 (EC 2.5.1.18), encoded by GSTK1. PMID 9705753.
- 2 H2O + 3 O2 + estrone-2,3-semiquinone → 4 H+ + 4 superoxide + estrone-2,3-quinone in the cytosol. RE1699, no gene assigned. PMID 9380738.
- Reduced glutathione + estrone-2,3-quinone ⇌ 2-hydroxyestrone-1-S-glutathione in the cytosol. RE1815 (EC 2.5.1.18), no gene assigned. PMID 12119004, 9380738.
- Reduced glutathione + estrone-2,3-quinone ⇌ 2-hydroxyestrone-4-S-glutathione in the cytosol. RE2319 (EC 2.5.1.18), no gene assigned. PMID 9380738.
- 2 H2O + 3 O2 + estrone-3,4-semiquinone → 4 H+ + 4 superoxide + estrone-3,4-quinone in the cytosol. RE1700, no gene assigned. PMID 9380738.
- Reduced glutathione + estrone-3,4-quinone ⇌ 4-hydroxyestrone-2-S-glutathione in the cytosol. RE1817 (EC 2.5.1.18), no gene assigned. PMID 12119004, 9380738.
- 2 H2O + 3 O2 + 17beta-estradiol-2,3-semiquinone → 4 H+ + 4 superoxide + 17beta-estradiol-2,3-quinone in the cytosol. RE1701, no gene assigned. PMID 9380738.
- Reduced glutathione + 17beta-estradiol-2,3-quinone ⇌ 2-hydroxy-17beta-estradiol-4-S-glutathione in the cytosol. RE1635 (EC 2.5.1.18), no gene assigned. PMID 9705753.
- Reduced glutathione + 17beta-estradiol-2,3-quinone ⇌ 2-hydroxy-17beta-estradiol-1-S-glutathione in the cytosol. RE2318 (EC 2.5.1.18), no gene assigned. PMID 9380738.
- 2 H2O + 3 O2 + 17beta-estradiol-3,4-semiquinone → 4 H+ + 4 superoxide + 17beta-estradiol-3,4-quinone in the cytosol. RE1702, no gene assigned. PMID 9380738.
- Reduced glutathione + 17beta-estradiol-3,4-quinone ⇌ 4-hydroxy-17beta-estradiol-2-S-glutathione in the cytosol. RE1816 (EC 2.5.1.18), no gene assigned. PMID 12119004, 9380738.
- Reduced glutathione + estrone-2,3-quinone ⇌ 2-hydroxyestrone-1-S-glutathione in the mitochondrion. RE1815 (EC 2.5.1.18), encoded by (GSTZ1) or (MGST1) or (GSTK1). PMID 12119004, 9380738.
- Reduced glutathione + estrone-2,3-quinone ⇌ 2-hydroxyestrone-1-S-glutathione in the endoplasmic reticulum. RE1815 (EC 2.5.1.18), encoded by (MGST3) or (MGST2) or (MGST1). PMID 12119004, 9380738.
- Reduced glutathione + estrone-2,3-quinone ⇌ 2-hydroxyestrone-1-S-glutathione in the peroxisome. RE1815 (EC 2.5.1.18), encoded by GSTK1. PMID 12119004, 9380738.
- Reduced glutathione + 17beta-estradiol-3,4-quinone ⇌ 4-hydroxy-17beta-estradiol-2-S-glutathione in the mitochondrion. RE1816 (EC 2.5.1.18), encoded by (GSTZ1) or (MGST1) or (GSTK1). PMID 12119004, 9380738.
- Reduced glutathione + 17beta-estradiol-3,4-quinone ⇌ 4-hydroxy-17beta-estradiol-2-S-glutathione in the endoplasmic reticulum. RE1816 (EC 2.5.1.18), encoded by (MGST3) or (MGST2) or (MGST1). PMID 12119004, 9380738.
- Reduced glutathione + 17beta-estradiol-3,4-quinone ⇌ 4-hydroxy-17beta-estradiol-2-S-glutathione in the peroxisome. RE1816 (EC 2.5.1.18), encoded by GSTK1. PMID 12119004, 9380738.
- Reduced glutathione + estrone-3,4-quinone ⇌ 4-hydroxyestrone-2-S-glutathione in the mitochondrion. RE1817 (EC 2.5.1.18), encoded by (GSTZ1) or (MGST1) or (GSTK1). PMID 12119004, 9380738.
- Reduced glutathione + estrone-3,4-quinone ⇌ 4-hydroxyestrone-2-S-glutathione in the endoplasmic reticulum. RE1817 (EC 2.5.1.18), encoded by (MGST3) or (MGST2) or (MGST1). PMID 12119004, 9380738.
- Reduced glutathione + estrone-3,4-quinone ⇌ 4-hydroxyestrone-2-S-glutathione in the peroxisome. RE1817 (EC 2.5.1.18), encoded by GSTK1. PMID 12119004, 9380738.
- O2 + H+ + NADPH + Estrone cytosol → H2O + NADP+ + 16alpha-Hydroxyestrone in the cytosol. RE2235 (EC 1.14.14.1), no gene assigned. PMID 10337002, 12038704.
- O2 + H+ + NADPH + Estrone cytosol → H2O + NADP+ + 16alpha-Hydroxyestrone in the endoplasmic reticulum. RE2235 (EC 1.14.14.1), encoded by (CYP1A1) or (CYP1A2) or (CYP2E1) or (CYP3A4) or (CYP2C8) or (CYP2D6) or (CYP2A6) or (CYP19A1) or (CYP2C9) or (CYP4B1) or (CYP2B6) or (CYP3A5) or (CYP2A7) or (CYP3A7) or (CYP2F1) or (CYP2C18) or (CYP2J2) or (CYP4F8) or (CYP1B1) or (CYP2A13) or (CYP4Z1) or (CYP4X1) or (CYP2S1) or (CYP3A43) or (CYP4F11) or (CYP4F12). PMID 10337002, 12038704.
- Reduced glutathione + 17beta-estradiol-2,3-quinone ⇌ 2-hydroxy-17beta-estradiol-1-S-glutathione in the mitochondrion. RE2318 (EC 2.5.1.18), encoded by (GSTZ1) or (MGST1) or (GSTK1). PMID 9380738.
- Reduced glutathione + 17beta-estradiol-2,3-quinone ⇌ 2-hydroxy-17beta-estradiol-1-S-glutathione in the endoplasmic reticulum. RE2318 (EC 2.5.1.18), encoded by (MGST3) or (MGST2) or (MGST1). PMID 9380738.
- 17beta-estradiol-2,3-quinone + Reduced glutathione ⇌ 2-hydroxy-17beta-estradiol-1-S-glutathione in the peroxisome. RE2318 (EC 2.5.1.18), encoded by GSTK1. PMID 9380738.
- Reduced glutathione + estrone-2,3-quinone ⇌ 2-hydroxyestrone-4-S-glutathione in the mitochondrion. RE2319 (EC 2.5.1.18), encoded by (GSTZ1) or (MGST1) or (GSTK1). PMID 9380738.
- Reduced glutathione + estrone-2,3-quinone ⇌ 2-hydroxyestrone-4-S-glutathione in the endoplasmic reticulum. RE2319 (EC 2.5.1.18), encoded by (MGST3) or (MGST2) or (MGST1). PMID 9380738.
- Reduced glutathione + estrone-2,3-quinone ⇌ 2-hydroxyestrone-4-S-glutathione in the peroxisome. RE2319 (EC 2.5.1.18), encoded by GSTK1. PMID 9380738.
- O2 + H+ + NADPH + Estradiol c → H2O + NADP+ + 2-Hydroxyestradiol-17beta in the cytosol. RE3013 (EC 1.14.14.1), no gene assigned. PMID 9380738.
- O2 + H+ + NADPH + Estradiol c → H2O + NADP+ + 2-Hydroxyestradiol-17beta in the endoplasmic reticulum. RE3013 (EC 1.14.14.1), encoded by (CYP1A1) or (CYP1A2) or (CYP2E1) or (CYP3A4) or (CYP2C8) or (CYP2D6) or (CYP2A6) or (CYP19A1) or (CYP2C9) or (CYP4B1) or (CYP2B6) or (CYP3A5) or (CYP2A7) or (CYP3A7) or (CYP2F1) or (CYP2C18) or (CYP2J2) or (CYP4F8) or (CYP1B1) or (CYP2A13) or (CYP4Z1) or (CYP4X1) or (CYP2S1) or (CYP3A43) or (CYP4F11) or (CYP4F12). PMID 9380738.
- NADP+ + 5alpha-androstane-3alpha,17beta-diol ⇌ H+ + NADPH + 17beta-hydroxy-5alpha-androstan-3-one in the cytosol. RE3108 (EC 1.1.1.50), no gene assigned. PMID 10487690, 11134149.
- H+ + NAD+ + Androst-5-ene-3beta,17beta-diol ⇌ NADH + 17beta-hydroxy-5alpha-androstan-3-one in the cytosol. RE3111 (EC 1.1.1.145), no gene assigned. PMID 10487690, 11134149.
- H+ + 17beta-hydroxy-5alpha-androstan-3-one + sulfate ⇌ H2O + 5alpha-Dihydrotestosterone sulfate in the cytosol. RE3218 (EC 3.1.6.2), encoded by STS. PMID 11886493. IT - fixed proton
- H+ + NAD+ + Androst-5-ene-3beta,17beta-diol ⇌ NADH + 17beta-hydroxy-5alpha-androstan-3-one in the mitochondrion. RE3111 (EC 1.1.1.145), encoded by (HSD3B1) or (HSD3B2). PMID 10487690, 11134149.
- H+ + NAD+ + Androst-5-ene-3beta,17beta-diol ⇌ 17beta-hydroxy-5alpha-androstan-3-one + NADH in the endoplasmic reticulum. RE3111 (EC 1.1.1.145), encoded by (HSD3B1) or (HSD3B2). PMID 10487690, 11134149.
- 17beta-hydroxy-5alpha-androstan-3-one + H+ + sulfate ⇌ H2O + 5alpha-Dihydrotestosterone sulfate in the endoplasmic reticulum. RE3218 (EC 3.1.6.2), encoded by STS. PMID 11886493. IT - fixed proton
- H+ + sulfate + 17beta-hydroxy-5alpha-androstan-3-one ⇌ H2O + 5alpha-Dihydrotestosterone sulfate in the lysosome. RE3218 (EC 3.1.6.2), encoded by STS. PMID 11886493. IT - fixed proton
- H+ + androsterone + sulfate ⇌ H2O + androsterone sulfate in the cytosol. RE3220 (EC 3.1.6.2), encoded by STS. PMID 2969800. IT - fixed proton
- H+ + sulfate + androsterone ⇌ H2O + androsterone sulfate in the lysosome. RE3220 (EC 3.1.6.2), encoded by STS. PMID 2969800. IT - fixed proton
- androsterone + H+ + sulfate ⇌ H2O + androsterone sulfate in the endoplasmic reticulum. RE3220 (EC 3.1.6.2), encoded by STS. PMID 2969800. IT - fixed proton

Genes: CYP3A4, GSTZ1, MGST1, GSTK1, MGST3, MGST2, CYP1A1, CYP1A2, CYP2E1, CYP2C8, CYP2D6, CYP2A6, CYP19A1, CYP2C9, CYP4B1, CYP2B6, CYP3A5, CYP2A7, CYP3A7, CYP2F1, CYP2C18, CYP2J2, CYP4F8, CYP1B1, CYP2A13, CYP4Z1, CYP4X1, CYP2S1, CYP3A43, CYP4F11, CYP4F12, HSD3B1, HSD3B2, STS